Enzyme: protoporphyrinogen IX dehydrogenase (quinone)
EC 1.3.5.3
Class: Oxidoreductases > Acting on the CH-CH group of donors > With a quinone or related compound as acceptor
Systematic name: protoporphyrinogen IX:quinone oxidoreductase
Also called: HemG; protoporphyrinogen IX dehydrogenase (menaquinone)

Reaction
  protoporphyrinogen IX + 3 quinone = protoporphyrin IX + 3 quinol

Reactions in KEGG
  Protoporphyrinogen IX + 3 Quinone <=> Protoporphyrin + 3 Hydroquinone (R09489)

Substrates
  protoporphyrinogen IX; quinone

Products
  protoporphyrin IX; quinol

Pathways
  Porphyrin metabolism (map00860)
  Metabolic pathways (map01100)
  Biosynthesis of secondary metabolites (map01110)

Comment
  Contains FMN. The enzyme participates in heme b biosynthesis. In the bacterium Escherichia coli it interacts with either ubiquinone or menaquinone, depending on whether the organism grows aerobically or anaerobically.

Orthologs
  menaquinone-dependent protoporphyrinogen oxidase (hemG, K00230): E. coli hemG

History
  EC 1.3.5.3 created 2010, modified 2020

References
  Boynton TO et al. Identification of Escherichia coli HemG as a novel, menadione-dependent flavodoxin with protoporphyrinogen oxidase activity. Biochemistry 48:6705-11 (2009) PMID:19583219
  Mobius K et al. Heme biosynthesis is coupled to electron transport chains for energy generation. Proc Natl Acad Sci U S A 107:10436-41 (2010) PMID:20484676
